NifEN-M-cluster (cpd36404) in ModelSEED biochemistry

formula C18H26Fe7MoN4O11R6S11, charge -2; SMILES [C@H]1(C(=O)**N[C@H](C(*)=O)CC(=O)N[Mo]2345S6[Fe]78S2[Fe]29S3[Fe]63[C]7226[Fe]7(S%10[Fe]%11(S7[Fe]2(S%11[Fe]6%10S3)S9)SC1)S8)N**C(=O)[C@H](CS)N*.C([O-])(=O)CCC(C(=O)O4)(CC([O-])=O)O5

Synonyms: a NifEN protein complex containing an M-cluster; a holo-NifEN protein complex

MetaCyc NifEN-M-cluster

Formed in:
- ATP + Homocitrate + holo-NifQ + NifEN-L-clutser <=> H2O + ADP + Phosphate + NifEN-M-cluster + apo-NifQ (rxn46311)
Consumed in:
- NifEN-M-cluster + NifDK <=> NifEN + NifDK-M-cluster (rxn41490)